MNXR181765: aldehyde dehydrogenase [NAD(P)+]

Reaction: (6Z,9Z,12Z,15Z)-octadecatetraenoate (MNXM5608) + NADPH (MNXM738702) = NADP(+) (MNXM5) + cis-9-octadecenal (MNXM737572) + H2O (WATER)
Not balanced or not checked.
EC numbers: 1.2.1.5 (aldehyde dehydrogenase [NAD(P)(+)])

The same reaction in each source database:
- ModelSEED rxn36448 (aldehyde dehydrogenase [NAD(P)+]; ALDEHYDE-DEHYDROGENASE-NADORNOP+-RXN.c.metaexp.CPD-12653_CPD-12667_NADP_NADPH; ALDH; aldehyde:NAD(P)+ oxidoreductase): H2O + NADP + 9-octadecenal = NADPH + 8 H+ + Stearidonic acid
